plasminogen (cpd28528) in ModelSEED biochemistry

MetaCyc plasminogen

Consumed in:
- plasminogen <=> Plasmins (rxn18102, EC 3.4.21.73)
- H2O + plasminogen <=> Plasmins (rxn42646, EC 3.4.21.68, 3.4.21.73)